MNXR205167: reaction in the MetaNetX namespace

Reaction: 1-(1Z-Hexadecenyl)-Glycero-3-Phosphate (MNXM1560542) [side 1] = 1-(1Z-Hexadecenyl)-Glycero-3-Phosphate (MNXM1560542) [side 2]
Mass and charge balanced. Transport between compartments.

The same reaction in each source database:
- VMH HMR_0707: 1-(1Z-Hexadecenyl)-Glycero-3-Phosphate [peroxisome] => 1-(1Z-Hexadecenyl)-Glycero-3-Phosphate [cytosol]
